Organism: Microcystis aeruginosa (strain NIES-843 / IAM M-2473)

Sub-pathway: CO(2) and NH(3) from urea (urease route)
Step 1 of 1: Urease subunit gamma, gene ureA (MAE_45220), UniProt B0JTP1, EC 3.5.1.5
  urea + 2 H2O + H(+) = hydrogencarbonate + 2 NH4(+) [RHEA:20557]
  Location: Cytoplasm
  Evidence for the pathway: by sequence model
Step 1 of 1: Urease subunit beta, gene ureB (MAE_45230), UniProt B0JTP2, EC 3.5.1.5
  urea + 2 H2O + H(+) = hydrogencarbonate + 2 NH4(+) [RHEA:20557]
  Location: Cytoplasm
  Evidence for the pathway: by sequence model
Step 1 of 1: Urease subunit alpha, gene ureC (MAE_61330), UniProt B0JKA1, EC 3.5.1.5
  urea + 2 H2O + H(+) = hydrogencarbonate + 2 NH4(+) [RHEA:20557]
  Cofactors: Ni cation
  Location: Cytoplasm
  Evidence for the pathway: by sequence model

Pathway: urea degradation (nitrogen metabolism) in Microcystis aeruginosa (strain NIES-843 / IAM M-2473).
